Pathway: AMP biosynthesis via de novo pathway
Organism: Drosophila persimilis (Fruit fly)

Class: Purine metabolism

Sub-pathway: AMP from IMP
Step 1 of 2: Adenylosuccinate synthetase, gene GL24277, UniProt B4G518, EC 6.3.4.4
  IMP + L-aspartate + GTP = N(6)-(1,2-dicarboxyethyl)-AMP + GDP + phosphate + 2 H(+) [RHEA:15753]
  Cofactors: Mg(2+)
  Location: Cytoplasm
  Function: Plays an important role in the de novo pathway and in the salvage pathway of purine nucleotide biosynthesis. Catalyzes the first committed step in the biosynthesis of AMP from IMP (By similarity).
  Evidence for the pathway: by sequence model
